AMP biosynthesis via de novo pathway in Xanthomonas oryzae pv. oryzae (strain MAFF 311018)

Class: Purine metabolism

Sub-pathway: AMP from IMP
Step 1 of 2: Adenylosuccinate synthetase, gene purA (XOO0840), UniProt Q2P782, EC 6.3.4.4
  IMP + L-aspartate + GTP = N(6)-(1,2-dicarboxyethyl)-AMP + GDP + phosphate + 2 H(+) [RHEA:15753]
  Cofactors: Mg(2+)
  Location: Cytoplasm
  Function: Plays an important role in the de novo pathway of purine nucleotide biosynthesis. Catalyzes the first committed step in the biosynthesis of AMP from IMP.
  Evidence for the pathway: by sequence model
